Il1b
Organism: Mus musculus
Protein name: Interleukin-1 beta

Receptors in cell-cell communication lists:
- Il1r1 (Interleukin-1 receptor type 1): listed by Baccin 2020, Cain 2020, CellTalkDB, ConnectomeDB2025, Ding 2016, NicheNet v1, OmniPath ligrecextra, Skelly 2018, Yuzwa 2016; stimulation; Interleukin; secreted ligand; curators' verdict: correct; PMID 9820540, 9062193, 17145710, 62193, 7775431, 22426547, 2946959, 7878046, 9625767, 23431173, 23331499, 8142597, 24166242
- Il1r2 (Interleukin-1 receptor type 2): listed by Baccin 2020, Cain 2020, CellTalkDB, ConnectomeDB2025, Ding 2016, NicheNet v1, OmniPath ligrecextra, Skelly 2018, Yuzwa 2016; inferred from the human pair; inhibition; Interleukin; secreted ligand; curators' verdict: correct; PMID 8332913, 7878046, 1833184, 20802483
- Il1rap (Interleukin-1 receptor accessory protein): listed by Baccin 2020, Cain 2020, CellTalkDB, ConnectomeDB2025, NicheNet v1, OmniPath ligrecextra, Skelly 2018, Yuzwa 2016; stimulation; Interleukin; secreted ligand; curators' verdict: correct; PMID 9820540, 11418113, 20802483, 22426547, 16306937, 7775431
- Adrb2 (Beta-2 adrenergic receptor): listed by Baccin 2020, Cain 2020, LIANA mouse consensus, NicheNet v1, OmniPath ligrecextra, Skelly 2018, Yuzwa 2016; predicted; Interleukin; secreted ligand; curators' verdict: incorrect; PMID 11238007
- Il1r1+Il1rap: listed by CellChatDB v2, LIANA mouse consensus; IL1 signalling; secreted signaling; KEGG: mmu04060
- Il1r2+Il1rap: listed by LIANA mouse consensus
- Il1rl1 (Interleukin-1 receptor-like 1): listed by NicheNet v1; predicted
- Itga5 (Integrin alpha-5): listed by ConnectomeDB2025; inferred from the human pair; PMID 29030430
- Itgav (Integrin alpha-V): listed by ConnectomeDB2025; inferred from the human pair; PMID 29030430
- Itgb1 (Integrin beta-1): listed by ConnectomeDB2025; inferred from the human pair; PMID 29030430
- Itgb3 (Integrin beta-3): listed by ConnectomeDB2025; inferred from the human pair; PMID 29030430
- Sigirr (Single Ig IL-1-related receptor): listed by LIANA mouse consensus